Category: Syntaxins
Organism: Homo sapiens
Source: HGNC, mainclass

Members (16):
- STX10, STX11, STX12, STX16, STX17, STX18, STX19, STX1A, STX1B, STX2, STX3, STX4, STX5, STX6, STX7, STX8